Relations of Homo sapiens SGSM3 in Comparative Toxicogenomics Database, through Pathway Commons
This database curates links between chemicals and genes. Its gene-to-gene pairs are inferred by rule, often only because both genes are linked to the same chemical, so the cited papers may not show a direct effect.

SGSM3 has its expression controlled by NOG [PMID 27188386].
SGSM3 is affected by 5-aza-2'-deoxycytidine [PMID 19194470]; CGP 52608 [PMID 28238834]; Licochalcone B [PMID 33647349]; Resveratrol [PMID 23557933]; Selenium [PMID 19244175]; Vitamin E [PMID 19244175]; acrolein [PMID 32699268]; acrylamide [PMID 32763439]; aflatoxin B1 [PMID 30157460]; alpha-pinene [PMID 32699268]; atrazine [PMID 22378314]; benzo[a]pyrene [PMID 30157460]; caffeine [PMID 35688186]; carbamazepine [PMID 25979313]; cisplatin [PMID 27392435]; copper(II) sulfate [PMID 19549813]; disodium selenite [PMID 18175754]; dorsomorphin [PMID 27188386]; ozone [PMID 32699268]; phenylmercury acetate [PMID 26272509, 27188386]; sunitinib [PMID 31533062]; volatile organic compound [PMID 32699268].
SGSM3 is in a complex with RORA.